Pathway figure: Cholesterol and Bile Acid -Mediated Regulation of Autophagy in Fatty Liver Diseases and Atherosclerosis
Paper: Cholesterol and Bile Acid -Mediated Regulation of Autophagy in Fatty Liver Diseases and Atherosclerosis. Yifeng Wang, et al. Biochim Biophys Acta. 2018 Jul;1863(7):726-733. PMC6037329, F2
Automatic matches of the figure's words to Homo sapiens gene names (unchecked): LDLR, TG, CYP7A1, ABCA1, ABCG1, ABCG8, ABCG5

Caption: Lysosome-derived free cholesterol (FC) can be transported to the plasma membrane, effluxed via ABCA1 and ABCG1 to HDL, or converted to cholesterol ester (CE) or enter the bile acid synthesis pathway in the ER. CE can be incorporated into VLDL for secretion into the blood, or stored in the lipid droplets (LD). Neutral cholesterol ester hydrolases (CEH) hydrolyze CE in the lipid droplets and the resulting FC can re-enter the cellular FC pool. In addition, autophagy delivers CE from the lipid droplets to the lysosomes where lysosomal acid lipase (LAL) converts CE to FC. Excessive cholesterol accumulation disrupts intrahepatic cholesterol homeostasis, resulting in elevated FC content in the “cholesterol poor” intracellular organelles such as the mitochondria and the ER. In addition, FC accumulation in the lysosomes impairs lysosomal function, resulting in delayed autophagosome clearance. Increased bile acids also inhibit autophagy gene expression. Blocking intestine bile acid re-uptake such as by bile acid sequestrants can decrease hepatic bile acid signaling. As a result, induction of CYP7A1 causes increased ER cholesterol catabolism, relative ER cholesterol depletion and SREBP-2 activation, leading to induction of LDLR and HMGCR expression to replenish cellular cholesterol. Removal of bile acids and stimulation of cholesterol catabolism induce autophagic flux, which promotes acidic CE hydrolysis to help replenish cellular FC pool.
